A compound

Properties
  Formula: C27H30O15
  Exact mass: 594.1585
  Mol weight: 594.52

Reactions
  Luteolin 7-O-beta-D-glucoside + UDP-L-rhamnose <=> this compound + UDP (R06829, EC 2.4.1.236)

Pathways
  Flavone and flavonol biosynthesis (map00944)

Classification
  Lipids > PK  Polyketides > PK12 Flavonoids > PK1211 Flavones and Flavonols
  Phytochemical compounds > Flavonoids > Flavonoids > Flavones
  Glycosides > O-glycosides > Flavonoid glycosides > Flavones and flavonols
  Dietary phytochemicals [br08012.html] > Flavonoids

Name of this compound: Scolymoside
KEGG compound C12630
Also called: Luteolin-7-O-rhamnoside; Luteolin 7-O-neohesperidoside; Veronicastroside

Cross-references
  CAS: 25694-72-8
  PubChem: 583020
  LIPIDMAPS: LMPK12110659
  KNApSAcK: C00004283
  NIKKAJI: J567.144B
